Molybdopterin biosynthesis in Natronomonas pharaonis (strain ATCC 35678 / DSM 2160 / CIP 103997 / JCM 8858 / NBRC 14720 / NCIMB 2260 / Gabara) (Halobacterium pharaonis)

Class: Cofactor biosynthesis

Member: Probable cyclic pyranopterin monophosphate synthase, gene moaC (NP_3746A), UniProt Q3IPI7, EC 4.6.1.17
  (8S)-3',8-cyclo-7,8-dihydroguanosine 5'-triphosphate = cyclic pyranopterin phosphate + diphosphate [RHEA:49580]
  Function: Catalyzes the conversion of (8S)-3',8-cyclo-7,8-dihydroguanosine 5'-triphosphate to cyclic pyranopterin monophosphate (cPMP).
  Evidence for the pathway: by sequence model
